Pathway figure: Pathways linking gut‐derived metabolite TMAO to CVDs via endothelial, cardiac fibroblast and cardiomyocytes dysfunction
Paper: Microbiota in Gut‐Heart Axis: Metabolites and Mechanisms in Cardiovascular Disease. Narendra Kondapalli, et al. Compr Physiol. 2025 Jun 21;15(3). PMC12181760, F3
Text mining of the figure suggests these Homo sapiens genes: NLRP3, IL1B, VCAM1, SIRT3, SIRT1, SMAD3, SMAD2, SMAD4

Caption: Pathways linking gut‐derived metabolite TMAO to CVDs via endothelial, cardiac fibroblast and cardiomyocytes dysfunction. TMAO in endothelium inhibits the expression SIRT3 and the activity of SOD2, leading to the accumulation of mtROS. This oxidative stress activates the NLRP3 inflammasome resulting in the production of pro‐inflammatory cytokines IL‐1β and IL‐18, which contribute to endothelial inflammation. Elevated circulating TMAO levels have been associated with decreased expression of SIRT1, leading to increased oxidative stress, resultant excessive ROS accumulation and reduced SIRT1 activity TMAO upregulates VCAM‐1 expression by activating the protein kinase C (PKC)/NF‐κB signaling pathway. This process directly results in endothelial dysfunction, characterized by reduced self‐repair capacity and increased monocyte adhesion to the endothelium. TMAO in cardiac fibroblasts activating the TGF‐βRI/Smad2/NLRP3 pathway and upregulation of α‐SMA and collagen I expression which leads to the conversion to cardiac myofibroblasts. TMAO in cardiomyocytes triggers TGF‐β1/Smad3 and p65 NF‐κB signaling pathways and lowers energy metabolism and mitochondrial function by disrupting pyruvate and fatty oxidation, as well as the TCA cycle. It also adversely affects myocardial contractile function and intercellular calcium processing. TMAO also increased the expression levels of ANP and β‐MHC, which caused myocardial hypertrophy and fibrosis through activation of the TGF‐β1/Smad3 pathway. ANP, atrial natriuretic factor; IL‐18, interleukin‐18; mtROS, mitochondrial ROS; NLRP3, nucleotide‐binding oligomerization domain‐like receptor family pyrin domain‐containing 3; SIRT1, sirtuin 1; SIRT3, sirtuin 3; SOD2, superoxide dismutase 2; β‐MHC, major histocompatibility complex
